Methylcrotonyl-CoA carboxylase complex
Organism: Homo sapiens
Complex Portal accession: CPX-6236
Also called: 3-methylcrotonyl-CoA carboxylase 1 complex; 3-methylcrotonyl-CoA:carbon dioxide ligase complex; MCCC complex; Mitochondrial methylcrotonoyl-CoA carboxylase complex
Assembly: Heterododecamer

Catalyzes the conversion of 3-methylcrotonyl-CoA to 3-methylglutaconyl-CoA, a critical step for leucine and isovaleric acid catabolism. The biotin carboxylase component catalyzes the Mg-ATP-dependent carboxylation of the N1' atom of the biotin cofactor, using bicarbonate as the CO2 donor. The carboxyltransferase component then catalyzes the CO2 transfer from carboxybiotin to the gamma carbon of the alpha-beta unsaturated acid, 3-methylcrotonyl-CoA.

Properties: Molecular weight 500-800 kDa

Gene Ontology: methylcrotonoyl-CoA carboxylase activity (GO:0004485); branched-chain amino acid catabolic process (GO:0009083); ATP binding (GO:0005524); mitochondrial matrix (GO:0005759); methylcrotonoyl-CoA carboxylase complex (GO:1905202)

Components:
biotinate (CHEBI:57586), 6 copies
MCCC1 (Methylcrotonoyl-CoA carboxylase subunit alpha, mitochondrial, UniProt Q96RQ3), 6 copies
MCCC2 (Methylcrotonoyl-CoA carboxylase beta chain, mitochondrial, UniProt Q9HCC0), 6 copies

Disease: 3-methylcrotonoyl-CoA carboxylase deficiency (MCCD) [Orphanet:6]: an autosomal recessive inherited disorder of leucine metabolism characterized by a highly variable clinical picture ranging from metabolic crisis in infancy to asymptomatic adults. There is a characteristic organic aciduria with massive excretion of 3- hydroxyisovaleric acid and 3-methylcrotonylglycine, usually in combination with a severe secondary carnitine deficiency.
EC: 6.4.1.4
Rhea reactions: RHEA:13589
Reactome: R-HSA-3323185, R-HSA-3323135, R-HSA-70770
PDB structures: 8jxl
EMDB maps: EMD-36704
hu.MAP: huMAP3_06733.1
Evidence: physical interaction evidence used in manual assertion (ECO:0000353); intact:EBI-26362438
References: PMID 17360195, PMID 22869039